Methoxydimethyltryptamines
Homo sapiens, Comparative Toxicogenomics Database, MeSH D008732

Methoxydimethyltryptamines analog results in decreased activity of protein:
- CYP1A2, CYP2B6, CYP2D6, CYP2E1 (PMID 26599973)

Interactions in context:
- [Methoxydimethyltryptamines analog results in decreased activity of CYP1A2 protein] which results in decreased metabolism of Phenacetin (PMID 26599973)
- [Methoxydimethyltryptamines analog results in decreased activity of CYP2B6 protein] which results in decreased metabolism of Bupropion (PMID 26599973)
- CYP2D6 protein binds to and results in decreased methylation of Methoxydimethyltryptamines (PMID 12777961)
- [Methoxydimethyltryptamines analog results in decreased activity of CYP2D6 protein] which results in decreased metabolism of Dextromethorphan (PMID 26599973)
- [Methoxydimethyltryptamines analog results in decreased activity of CYP2E1 protein] which results in decreased metabolism of Chlorzoxazone (PMID 26599973)
- [Methoxydimethyltryptamines binds to and results in increased activity of HTR7 protein] which results in increased abundance of Cyclic AMP (PMID 14578406)
